Organism: Homo sapiens
Category: Metabolic

Description
Methyl cyanide (acetonitrile) is metabolized to citrate, succinate, fumarate, malate, glutamate, pyrrolidonecarboxylic acid and aspartate. Non-radioactive acetamide and acetate compete with 14C from methyl cyanide, and [2-14C]acetate and [2-14C]methyl cyanide are metabolized at similar rates, giving identical products. This evidence, combined with the inhibitory effect of fluoroacetate and arsenite on methyl cyanide metabolism, indicates that the pathway is: methyl cyanide leads to acetamide leads to acetate leads to tricarboxylic acid-cycle intermediates. The pathway was investigated in a species of Pseudomonas (group III; N.C.I.B. 10477), but comparison of labelling patterns suggests that it also exists in several higher plants.

Proteins
Cytochrome P450 21-hydroxylase (P450-CYP21B, Q16874); Calcium release-activated calcium channel protein 1 (ORAI1, Q96D31)

Compounds and other labels in the diagram
(R)-SB-203580;  2-(2-methylpyridin-3-yl)ethanol; 4-Amino-5-hydroxymethyl-2-methylpyrimidine; 5,6-Dihydroxyindole; Indole-5,6-quinone; oxidized electron acceptor; pyrithiamine; reduced electron acceptor

Pathway: Acetonitrile Metabolism (PW124480)